Possible Homo sapiens genes, matched automatically to the figure's text: SMAD7, SMAD2, SMAD3, SMAD4, CTNNB1, ADAM10, REL, TLR4, MTOR
Possible Mus musculus genes, matched automatically to the figure's text: Smad7, Smad2, Smad3, Smad4, Ctnnb1, Adam10, Rel, Tlr4, Mtor

Caption: (a) The development of fibrosis begins with physiology-disturbing events that cause tissue damage. In response to this damage, cells secrete inflammatory cytokines that activate fibrogenic and immune cells. Consequently, fibrogenic and immune cells respond to this cascade by producing cytokines, chemokines, and growth factors aiming to resolve the inflammation. In some cases, the inflammation persists and fibroblasts are continuously activated to myofibroblasts resulting in excessive fibrotic tissue remodeling. (b) The release of specific signaling molecules by fibrogenic and immune cells initiates a cascade of interactions that eventually leads to fibrosis. Several signaling pathways have been incriminated for contribution to fibrosis with the canonical TGF-β/Smad-2/3 pathway to be the most prominent contributor. Non-canonical (i.e., non-Smad-2/3-dependent) pathways, such as the Wnt/β-catenin, the p38 MAPK, the NF-kB, and the PI3K/Akt/mTOR, further enhance fibrosis and inflammation [,,,].
Paper: Therapeutic and diagnostic targeting of fibrosis in metabolic, proliferative and viral disorders. Alexandros Marios Sofias, et al. Adv Drug Deliv Rev. ;175:113831-113831. PMC7611899, F1
Pathway figure: Fibrosis development and signaling pathways
